EC 1.11.1.18: bromide peroxidase (BRENDA) (part 2 of 4)

Substrates and products (continued):
- cyclohexene + HBr + H2O2 -> ? + 2 H2O; Kitasatospora aureofaciens, Kitasatospora aureofaciens ATCC 10762 [China 2019]
- cytosine + Br- + peracetic acid -> 5-bromocytosine + ?; Macrocystis pyrifera, Fucus distichus [Soedjak 1990]
- estradiol + 2 bromide + 2 H2O2 -> 2,4-dibromo beta-estradiol + 4 H2O; Leptoxyphium fumago [Undiano 2021]
- estradiol + 2 chloride + 2 H2O2 -> 2,4-dichloro beta-estradiol + 4 H2O; Leptoxyphium fumago [Undiano 2021]
- estradiol + bromide + H2O2 -> 2-bromo beta-estradiol + 2 H2O; Leptoxyphium fumago [Undiano 2021]
- estradiol + bromide + H2O2 -> 4-bromo beta-estradiol + 2 H2O; Leptoxyphium fumago [Undiano 2021]
- estradiol + chloride + H2O2 -> 2-chloro beta-estradiol + 2 H2O; Leptoxyphium fumago [Undiano 2021]
- estradiol + chloride + H2O2 -> 4-chloro beta-estradiol + 2 H2O; Leptoxyphium fumago [Undiano 2021]
- Hepes + Br- + peracetic acid -> ?; Macrocystis pyrifera, Fucus distichus [Soedjak 1990]
- I- + H2O2 + monochlorodimedone -> ? + H2O; Gracilaria changii [Baharum 2013]
- I- + H2O2 + o-dianisidine -> ?; Neopyropia yezoensis, Neopyropia yezoensis TU-1 [Matsuda 2015]
- I- + H2O2 + pyrazole -> 4-iodopyrazole + H2O; Corallina pilulifera [Itoh 1988]
- I- + H2O2 + uracil -> 5-iodouracil + H2O; Corallina pilulifera [Itoh 1988]
- I- + H2O2 -> triiodide + ?; Corallina officinalis, Ascophyllum nodosum [Carter 2002, Hartung 2008, Hartung 2009]
- indene + HBr + H2O2 -> ? + 2 H2O; Kitasatospora aureofaciens, Kitasatospora aureofaciens ATCC 10762 [China 2019]
- KBr + 2 H2O -> KH + HBr + H2O2; Thermothelomyces thermophilus [Ranjan 2016]
- monochlorodimedone + Br- + H2O2 -> ?; Kappaphycus alvarezii, Kappaphycus alvarezii Doty [Kamenarska 2007]
- monochlorodimedone + HBr + H2O2 -> monobromomonochlorodimenone + 2 H2O; Corallina officinalis [Archer 2019]
- monochlorodimedone + HBr + H2O2 -> monobromomonochlorodimenone + 2 H2O (the monochlorodimedone stable enol form exists as an enolic anion without the ketoic isomer at reaction pH 5.0); Kitasatospora aureofaciens, Kitasatospora aureofaciens ATCC 10762 [China 2019]
- Mops + Br- + peracetic acid -> 5-bromocytosine + ?; Macrocystis pyrifera, Fucus distichus [Soedjak 1990]
- nerol + HBr + H2O2 -> ? + 2 H2O; Kitasatospora aureofaciens [China 2019]
- phenol + bromide + H2O2 -> 4-bromophenol + 2 H2O; Leptoxyphium fumago [Wang 2019]
- phenol + H2O2 + Br- -> 4-bromophenol + 2-bromophenol + H2O (product: 4-bromophenol + 2-bromophenol at the ratio of 4:1); Cyclocybe aegerita [Hofrichter 2006]
- taurine + Br- + peracetic acid -> bromotaurine + ?; Macrocystis pyrifera, Fucus distichus [Soedjak 1990]
- Tes + Br- + peracetic acid -> ?; Macrocystis pyrifera, Fucus distichus [Soedjak 1990]
- thymolsulfonphthalein + HBr + H2O2 -> ? + 2 H2O; Corallina officinalis [Archer 2019]
- Tris + Br- + peracetic acid -> ?; Macrocystis pyrifera, Fucus distichus [Soedjak 1990]

Cofactors:
- a non-heme enzyme; Kitasatospora aureofaciens [China 2019]
- development of a comprehensive theory for cofactor bonding and bromide oxidation at the active site using an assessed electronic structure method. Three dimers interwoven in contact regions and tightened by hydrogen-bond-clamped guanidinium stacks along with regularly aligned water molecules form the basic structure of the enzyme. Intra- and intermolecular disulfide bridges further stabilize the enzyme; Ascophyllum nodosum [Radlow 2018]
- enzyme does not contain haem; Kitasatospora aureofaciens [Krenn 1988]
- non-heme enzyme; Kitasatospora aureofaciens [Pelletier 1994]
- the enzyme does require no additional cofactor; Ascophyllum nodosum [Hartung 2009]
- heme; Leptoxyphium fumago [Chen 2018, Undiano 2021]
- heme (H2O2 activation of the heme group); Leptoxyphium fumago [Wang 2019]
- metavanadate (required for activity); Thermothelomyces thermophilus [Ranjan 2016]
- vanadate cofactor; Ascophyllum nodosum, Fragilariopsis cylindrus, Porosira glacialis [Debnath 2018, Archer 2019, McLauchlan 2018, Biswal 2019]
- vanadate cofactor (in the assay mixture, 2 mM/l sodium orthovanadate is added to the enzyme to ensure full loading of the active sites with vanadate); Corallina officinalis [Archer 2019]
- vanadate cofactor (required, binding structure and thermodynamics analysis, detailed overview. Every monomer binds one equivalent of orthovanadate in a cavity formed from side chains of three histidines, two arginines, one lysine, serine, and tryptophan. Hydrogen peroxide interferes with orthovanadate equilibria, providing in pH-neutral aqueous solution mono-, di-, tri-, and tetraperoxidoorthovanadates, depending on concentration and vanadate-peroxide ratio. Bromoperoxidase proteins control specificity for oxygen atom transfer to bromide to give hypobromous acid and direct the cofactor by the end of the sequence into the resting state for resuming substrate turnover in a succeeding catalytic cycle. Calculated energies for isodesmic substitution of water from hydrated orthovanadates via vanadium bonding of nitrogen compounds); Ascophyllum nodosum [Radlow 2018]

Metals and ions:
- formation of mono- and dinuclear oxidovanadium(V) complexes of an amine-bis(phenolate) ligand with bromoperoxidase activities, synthetic routes and kinetics of the complexes, overview; Ascophyllum nodosum [Debnath 2018]
- Ba2+ (activates); Kappaphycus alvarezii [Kamenarska 2007]
- Ca2+ (activates); Kappaphycus alvarezii [Kamenarska 2007]
- Ca2+ (contains one calcium atom per subunit); Corallina pilulifera [Garcia-Rodriguez 2005]
- Co2+ (activates); Kappaphycus alvarezii [Kamenarska 2007]
- Cu2+ (activates); Kappaphycus alvarezii [Kamenarska 2007]
- Fe2+ (required); Leptoxyphium fumago [Undiano 2021]
- Mg2+ (activates); Kappaphycus alvarezii [Kamenarska 2007]
- Mn2+ (activates); Kappaphycus alvarezii [Kamenarska 2007]
- Ni2+ (activates); Kappaphycus alvarezii [Kamenarska 2007]
- vanadate (in the solid state structure, every protein monomer binds one vanadate to the tele imidazole nitrogen of residue His486. In solutions of sodium orthovanadate, isoform apobromoperoxidase II recovers bromoperoxidase activity by one order of magnitude faster than apobromoperoxidase I); Ascophyllum nodosum [Wischang 2012]
- Vanadium; Ascophyllum nodosum [Biswal 2019]
- Vanadium (contains 0.3 vanadium ions per subunit); Fucus distichus [Soedjak 1990]
- Vanadium (contains 0.38 vanadium ions per subunit); Macrocystis pyrifera [Soedjak 1990]
- Vanadium (dependent on); Laurencia nipponica, Corallina officinalis, Fragilariopsis cylindrus, Porosira glacialis [Kaneko 2014, Archer 2019]
- Vanadium (enzyme contains vanadium); Corallina officinalis, Ascophyllum nodosum [Brindley 1998, Tromp 1990, Butler 1998]
- Vanadium (presence of vanadium coordinated to oxygen/nitrogen either as vanadium(V) (in the native, native plus bromide, and native plus peroxide samples) or vanadium(IV) (in the reduced enzyme). There are structural changes at the metal site on reduction of the native enzyme, notably a lengthening of the average inner-shell distance and the presence of terminal oxygen together with histidine and oxygen-donating residues); Ascophyllum nodosum [Arber 1989]
- Vanadium (required vanadium as a transition metal ion that readily converts among oxidations states has the potential to support catalytic processes through oxidation/reduction chemistry as well as hydrolytic chemistry. Coordination chemistry of the vanadium(V) center in the different vanadium-haloperoxidases, overview); Ascophyllum nodosum [McLauchlan 2018]
- Vanadium (required, every monomer binds one equivalent of orthovanadate in a cavity formed from side chains of three histidines, two arginines, one lysine, serine, and tryptophan); Ascophyllum nodosum [Radlow 2018]
- Vanadium (requires vanadium for enzyme activity. The enzyme activity increases ca. 250% with the action of V5+ on the isolated enzyme, since more than 2/3 of the protein molecules are in the apo form. This effect of V5+ addition is inhibited in phosphate buffer, probably because phosphate and vanadate compete for the active site); Ecklonia cava subsp. stolonifera [Hara 1998]
- Vanadium (the enzyme contains vanadium); Corallina officinalis [Zhang 2011]
- Vanadium (the holoenzyme contains trigonal-bipyramidal coordinated vanadium atoms at its two active centres); Ascophyllum nodosum [Weyand 1999]
- Vanadium (the vanadium ion is ligated to the protein backbone via one histidine nitrogen donor atom, while the oxido moieties are strongly H-bonded to arginine, lysine, histidine and serine amino acids); Ascophyllum nodosum [Debnath 2018]
- Vanadium (vanadium-dependent enzyme); Ascophyllum nodosum [Weyand 1996]
- Vanadium the substrate bromide does not bind to active site vanadium but to a light atom, possibly carbon, in its vicinity; Ascophyllum nodosum [Rehder 2000]
- VO43+ (1 mM, approximate doubling of activity); Corallina officinalis [Sheffield 1992]
- VO43+ (required); Kappaphycus alvarezii [Kamenarska 2007]
- Zn2+ (activates); Kappaphycus alvarezii [Kamenarska 2007]

Activators (+):
- the carboxylic acids including hydroxyacetic acid, cyanoacetic acid, bromoacetic acid, chloroacetic acid, dichloroacetic acid, trichloroacetic acid, succinic acid, and malic acid, and amino acids, such as glycine, aspartic acid, glutamic acid, histidine, lysine, and arginine, are inactive as cofactors; Kitasatospora aureofaciens [China 2019]
- the oxidative brominating activity of an organic solvent-tolerant recombinant metal-free bromoperoxidase C-terminally tagged BPO-A1 (rBPO-A1) from Streptomyces aureofaciens depends on various additives. These include carboxylic acids, used as cofactors, and alcohols, used as water-miscible organic solvents. Propanoic acid, 2-methylpropanoic acid, and 1-butanoic acid enhanced rBPO-A1's activity by 13.7, 8.0, and 4.6fold, respectively, compared to that obtained with acetic acid. The decrease in the activity associated with changes from primary to tertiary fatty chains can be attributed to increased steric hindrance. Carboxylic acid binding structure analysis, overview; Kitasatospora aureofaciens [China 2019]
- 2,2-dimethylpropanoic acid (acts as a cofactor); Kitasatospora aureofaciens [China 2019]
- 2-chloropropanoic acid (acts as a cofactor); Kitasatospora aureofaciens [China 2019]
- 2-Methylpropanoic acid (acts as a cofactor); Kitasatospora aureofaciens [China 2019]
- 3-chloropropanoic acid (acts as a cofactor); Kitasatospora aureofaciens [China 2019]
- acetic acid (acts as a cofactor); Kitasatospora aureofaciens [China 2019]
- acetonitrile (sVBPO showed an increase in activity in the presence of acetonitrile, which is not observed with nVBPO or rVBPO); Corallina officinalis [Coupe 2007]
- butanoic acid (acts as a cofactor); Kitasatospora aureofaciens [China 2019]
- ethylene glycol (acts as a cofactor, it has a low Log P); Kitasatospora aureofaciens [China 2019]
- heptanoic acid (acts as a cofactor); Kitasatospora aureofaciens [China 2019]
- hexanoic acid (acts as a cofactor); Kitasatospora aureofaciens [China 2019]
- Methoxyacetic acid (acts as a cofactor); Kitasatospora aureofaciens [China 2019]
- octanoic acid (acts as a cofactor); Kitasatospora aureofaciens [China 2019]
- pentanoic acid (acts as a cofactor); Kitasatospora aureofaciens [China 2019]
- propanoic acid (acts as a cofactor, it has a high Log D at pH 5.0. The increase in the activity of the enzyme with propanoic acid around 10-50°C is due to the peroxidation step because high activity in the nonenzymatic oxidative bromination step is maintained at low temperature, which suppresses the decomposition of the active species generated by the reaction between peracid and Br-); Kitasatospora aureofaciens [China 2019]
- vanadate; Neopyropia yezoensis [Matsuda 2015]

Inhibitors (-):
- not inhibited by azide or cyanide. Excess bromide or chloride has no effect on its brominating activity; Kitasatospora aureofaciens [Krenn 1988]
- the enzyme is resistant to both pepsin and trypsin. The chelating agent EDTA has no discernible effect on the activity of rSt-Phy; Thermothelomyces thermophilus [Ranjan 2016]
- 3-Amino-1,2,4-triazole (45% inhibition at 5 mM, 90% inhibition at 40 mM); Streptomyces venezuelae [Knoch 1989]
- arsenate (competitive inhibitor); Ascophyllum nodosum [Tromp 1990]
- Br-; Fucus distichus [Soedjak 1990]
- Cu2+; Ecklonia cava subsp. stolonifera [Hara 1998]
- F-; Kitasatospora aureofaciens [Krenn 1988]
- Fe2+; Corallina officinalis, Ecklonia cava subsp. stolonifera [Sheffield 1992, Hara 1998]
- Fe3+; Ecklonia cava subsp. stolonifera [Hara 1998]
- hydroxylamine (0.05 mM, 50% inhibition of brominating activity); Streptomyces venezuelae [Knoch 1989]
- NaN3 (the activity of V-BrPO is inhibited or inactivated by NaN3); Corallina officinalis, Fragilariopsis cylindrus, Porosira glacialis [Archer 2019]
- phosphate (competitive inhibitor); Ascophyllum nodosum [Tromp 1990]
- potassium cyanide (0.05 mM, complete inhibition of bromoperoxidase-catalase activity); Streptomyces venezuelae [Knoch 1989]
- Sodium azide (0.05 mM, complete inhibition of bromoperoxidase-catalase activity); Streptomyces venezuelae [Knoch 1989]

Ki:
- 0.00002 mM for F-; Kitasatospora aureofaciens [Krenn 1988]
- 0.06 mM for phosphate; Ascophyllum nodosum [Tromp 1990]
- 0.12 mM for arsenate; Ascophyllum nodosum [Tromp 1990]

KM:
- Michaelis-Menten kinetics; Leptoxyphium fumago [Undiano 2021]
- 0.00012 mM for monochlorodimedone (pH 6, 25°C); Ecklonia cava subsp. stolonifera [Hara 1998]
- 0.001 mM for Br- (pH 6, 25°C); Ecklonia cava subsp. stolonifera [Hara 1998]
- 0.0012 mM for Br- (pH 6.5, recombinant enzyme); Corallina officinalis [Carter 2002]
- 0.0013 mM for Br- (pH 6.5, native enzyme); Corallina officinalis [Carter 2002]
- 0.002 mM for 1,1-dimethyl-4-chloro-3,5-cyclohexanedione (nonhaem-type bromoperoxidase BPO 3); Streptomyces griseus [Zeiner 1988]
- 0.0033 mM for estrone (with Br-, pH 3.0, temperature not specified in the publication); Leptoxyphium fumago [Undiano 2021]
- 0.0048 mM for beta-estradiol (with Br-, pH 3.0, temperature not specified in the publication); Leptoxyphium fumago [Undiano 2021]
- 0.0066 mM for beta-estradiol (with Cl-, pH 3.0, temperature not specified in the publication); Leptoxyphium fumago [Undiano 2021]
- 0.0066 mM for estrone (with Cl-, pH 3.0, temperature not specified in the publication); Leptoxyphium fumago [Undiano 2021]
- 0.0079 mM for 1,1-dimethyl-4-chloro-3,5-cyclohexanedione (nonhaem-type bromoperoxidase BPO 1a); Streptomyces griseus [Zeiner 1988]
- 0.017 mM for H2O2 (pH 6.5, recombinant enzyme); Corallina officinalis [Carter 2002]
- 0.021 mM for 1,1-dimethyl-4-chloro-3,5-cyclohexanedione; Corallina officinalis [Sheffield 1992]
- 0.025 mM for H2O2 (isoform VBPO2, at pH 6.0 and 25°C); Laurencia nipponica [Kaneko 2014]
- 0.026 mM for H2O2 (isoform VBPO1, at pH 6.0 and 25°C); Laurencia nipponica [Kaneko 2014]
- 0.027 mM for H2O2 (pH 6.5, native enzyme); Corallina officinalis [Carter 2002]
- 0.052 mM for H2O2 (pH 6, 25°C); Ecklonia cava subsp. stolonifera [Hara 1998]
- 0.06 mM for H2O2; Corallina officinalis [Sheffield 1992]
- 0.08 mM for I- (wild-type, pH 7.0, temperature not specified in the publication); Gracilaria changii [Baharum 2013]
- 0.085 mM for H2O2 (pH 6.5, 25°C); Kappaphycus alvarezii [Kamenarska 2007]
- 0.1 mM for I- (mutant R379H, pH 7.0, temperature not specified in the publication); Gracilaria changii [Baharum 2013]
- 0.152 mM for equiline (with Br-, pH 3.0, temperature not specified in the publication); Leptoxyphium fumago [Undiano 2021]
- 0.2 mM for H2O2 (pH 6.5, mutant enzyme H480A); Corallina officinalis [Carter 2002]
- 0.216 mM for equiline (with Cl-, pH 3.0, temperature not specified in the publication); Leptoxyphium fumago [Undiano 2021]
- 0.22 mM for I- (mutant R379F, pH 7.0, temperature not specified in the publication); Gracilaria changii [Baharum 2013]
- 0.35 mM for Br- (isoform VBPO2, at pH 6.0 and 25°C); Laurencia nipponica [Kaneko 2014]
- 0.49 mM for Br- (mutant R379F, pH 7.0, temperature not specified in the publication); Gracilaria changii [Baharum 2013]
- 0.53 mM for Br- (isoform VBPO1, at pH 6.0 and 25°C); Laurencia nipponica [Kaneko 2014]
- 0.56 mM for H2O2 (mutant R379F, pH 7.0, temperature not specified in the publication); Gracilaria changii [Baharum 2013]
- 0.71 mM for H2O2 (wild-type, pH 7.0, temperature not specified in the publication); Gracilaria changii [Baharum 2013]
- 0.73 mM for H2O2 (mutant R379H, pH 7.0, temperature not specified in the publication); Gracilaria changii [Baharum 2013]
- 1.8 mM for I- (recombinant enzyme); Corallina officinalis [Carter 2002]
- 10 mM for Br-; Corallina officinalis [Sheffield 1992]
- 160 mM for Br- (nonhaem-type bromoperoxidase BPO 1a); Streptomyces griseus [Zeiner 1988]
- 2.5 mM for Br- (pH 6.5, 25°C); Kappaphycus alvarezii [Kamenarska 2007]
- 20 mM for Br-; Kitasatospora aureofaciens [Krenn 1988]
- 33 mM for I- (mutant enzyme H480A); Corallina officinalis [Carter 2002]
- 4.69 mM for Br- (wild-type, pH 7.0, temperature not specified in the publication); Gracilaria changii [Baharum 2013]
- 430 mM for H2O2 (nonhaem-type bromoperoxidase BPO 1a); Streptomyces griseus [Zeiner 1988]
- 6.4 mM for Br- (nonhaem-type bromoperoxidase BPO 3); Streptomyces griseus [Zeiner 1988]
- 8 mM for H2O2; Kitasatospora aureofaciens [Krenn 1988]
- 8.32 mM for Br- (mutant R379H, pH 7.0, temperature not specified in the publication); Gracilaria changii [Baharum 2013]
- 95 mM for H2O2 (nonhaem-type bromoperoxidase BPO 3); Streptomyces griseus [Zeiner 1988]

kcat:
- 120 s-1 for estrone (with Cl-, pH 3.0, temperature not specified in the publication); Leptoxyphium fumago [Undiano 2021]
- 1930 s-1 for equiline (with Cl-, pH 3.0, temperature not specified in the publication); Leptoxyphium fumago [Undiano 2021]
- 1970 s-1 for equiline (with Br-, pH 3.0, temperature not specified in the publication); Leptoxyphium fumago [Undiano 2021]
- 33 s-1 for beta-estradiol (with Cl-, pH 3.0, temperature not specified in the publication); Leptoxyphium fumago [Undiano 2021]
- 330 s-1 for estrone (with Br-, pH 3.0, temperature not specified in the publication); Leptoxyphium fumago [Undiano 2021]
- 420 s-1 for beta-estradiol (with Br-, pH 3.0, temperature not specified in the publication); Leptoxyphium fumago [Undiano 2021]

kcat/KM:
- 100000 mM-1 s-1 for estrone (with Br-, pH 3.0, temperature not specified in the publication); Leptoxyphium fumago [Undiano 2021]
- 12960 mM-1 s-1 for equiline (with Br-, pH 3.0, temperature not specified in the publication); Leptoxyphium fumago [Undiano 2021]
- 18181 mM-1 s-1 for estrone (with Cl-, pH 3.0, temperature not specified in the publication); Leptoxyphium fumago [Undiano 2021]
- 5000 mM-1 s-1 for beta-estradiol (with Cl-, pH 3.0, temperature not specified in the publication); Leptoxyphium fumago [Undiano 2021]
- 87500 mM-1 s-1 for beta-estradiol (with Br-, pH 3.0, temperature not specified in the publication); Leptoxyphium fumago [Undiano 2021]
- 8935 mM-1 s-1 for equiline (with Cl-, pH 3.0, temperature not specified in the publication); Leptoxyphium fumago [Undiano 2021]

Specific activity:
- 0.47 µmol/min/mg; Corallina officinalis [Sheffield 1992, Sheffield 1993]
- 1.1 µmol/min/mg (nonhaem-type bromoperoxidase BPO3); Streptomyces griseus [Zeiner 1988]
- 1.77 µmol/min/mg (bromoperoxidase activity); Streptomyces venezuelae [Knoch 1989]
- 145.8 µmol/min/mg (wild-type enzyme, pH 5.0, 25°C, substrates monochlorodimedone and HBr in presence of 2-methylpropanoic acid); Kitasatospora aureofaciens [China 2019]
- 15.4 µmol/min/mg (BPO 2); Kitasatospora aureofaciens [Weng 1991]
- 18.1 µmol/min/mg (wild-type enzyme, pH 5.0, 25°C, substrates monochlorodimedone and HBr in presence of acetic acid); Kitasatospora aureofaciens [China 2019]
- 2.6 µmol/min/mg (wild-type enzyme, pH 5.0, 25°C, substrates monochlorodimedone and HBr in presence of 1-butanoic acid); Kitasatospora aureofaciens [China 2019]
- 248.6 µmol/min/mg (wild-type enzyme, pH 5.0, 25°C, substrates monochlorodimedone and HBr in presence of propanoic acid); Kitasatospora aureofaciens [China 2019]
- 310 µmol/min/mg (after 27fold purification, pH and temperature not specified in the publication); Corallina officinalis [Zhang 2011]
- 32.5 µmol/min/mg; Ecklonia cava subsp. stolonifera [Hara 1998]
- 376.8 µmol/min/mg; Corallina pilulifera [Ohshiro 2002]
- 45.23 µmol/min/mg (BPO 1); Kitasatospora aureofaciens [Weng 1991]
- 65 µmol/min/mg; Kitasatospora aureofaciens [Krenn 1988]
- 8.9 µmol/min/mg; Kitasatospora aureofaciens [Pfeifer 1992]
- 9.9 µmol/min/mg (crude extract, pH and temperature not specified in the publication); Corallina officinalis [Zhang 2011]
- 963 µmol/min/mg (catalase activity); Streptomyces venezuelae [Knoch 1989]

Function:
- analysis of cofactor bonding and bromide oxidation at the active site, overview. Three-dimensional structure modeling of VBrPO(AnII) using the structure of isozyme VBrPO(AnI) (PDB ID 1QI9) as a template; Ascophyllum nodosum [Radlow 2018]
- fluorescent detection of bromoperoxidase activity in microalgae and planktonic microbial communities using aminophenyl fluorescein; Corallina officinalis [Archer 2019]
- fluorescent detection of bromoperoxidase activity in microalgae and planktonic microbial communities using aminophenyl fluorescein. The APF assay cannot be used to detect iodoperoxidases (IPO) activity; Fragilariopsis cylindrus, Porosira glacialis [Archer 2019]
- structure of bound peroxidovanadium(V) in the active site of the vanadium-containing haloperoxidases, overview; Ascophyllum nodosum [McLauchlan 2018]
- evolution (chloroperoxidase (CPO) is a hybrid of two different families of enzymes, peroxidases and P450s); Leptoxyphium fumago [Wang 2019]
- evolution (haloperoxidase enzymes (HPO) catalyze the oxidation of halides by hydrogen peroxide (H2O2) to form a hypohalite intermediate that can react rapidly with organic substrates to produce halogenated compounds or react with excess H2O2 to generate singlet oxygen (1O2). HPO can be classified according to the most electronegative halide they oxidize: chloroperoxidases (ClPO) oxidize chloride, bromide, and iodide, bromoperoxidases (BrPO) oxidize bromide and iodide, and iodoperoxidases (IPO) oxidize iodide. Haloperoxidases are generally metalloenzymes with either heme or vanadium cofactors, although enzymes not requiring a metal co-factor occur in some bacteria. Vanadium-bromoperoxidases (V-BrPO) appear to be the most common form of haloperoxidase in the marine environment); Corallina officinalis, Fragilariopsis cylindrus, Porosira glacialis [Archer 2019]
- evolution (the enzyme belongs into a class of metalloenzymes utilizing orthovanadate as a cofactor for activating hydrogen peroxide); Ascophyllum nodosum [Radlow 2018]
- evolution (vanadate-dependent haloperoxidases (VHPOs) are the enzymes that catalyze the 2e- oxidation of a halide by H2O2 to the corresponding hypohalous acids, HOX. Thereby, the formed HOX can react with a broad range of organic substrates to form a diverse variety of halogenated compounds. The classification of VHPOs is based on the nature of the halides oxidized, whereby when they catalyse the oxidation of Cl-, Br- or I- in the presence of H2O2, they are designated as chloroperoxidaes (CPOs), while for the oxidation of Br- or I- they are classified as bromoperoxidases (BPOs) and for the oxidation of I- as iodoperoxidases (IPOs)); Ascophyllum nodosum [Debnath 2018]
- evolution (vanadium-dependent haloperoxidases (VPXOs) are a class of enzymes that catalyze selective oxidation reactions for which vanadium is an essential cofactor converting halides to form halogenated organic products and water. These enzymes include chloroperoxidase and bromoperoxidase, which have very different protein sequences and sizes, but regardless the coordination environment of the active sites is constant. Coordination chemistry of the vanadium(V) center in the different vanadium-haloperoxidases, overview); Ascophyllum nodosum [McLauchlan 2018]
- metabolism (proposed pathways for the chloroperoxidase-catalyzed oxidation of phenol in the presence of bromide, overview); Leptoxyphium fumago [Wang 2019]
- physiological function (bromoperoxidase and chloroperoxidase enzymes catalyze the reaction between hydrogen peroxide and halides to generate highly reactive hypohalite intermediates able to dearylate APF. Haloperoxidases may play a role in algal-bacterial interactions); Corallina officinalis [Archer 2019]
- physiological function (chloroperoxidase (CPO) is a heme-thiolate enzyme able to catalyse the halogenation and oxidation of a wide range of organic substrates. CPO-catalysed chlorination and bromination reaction of natural estrogens, beta-estradiol, estrone and equiline are efficiently converted to halogenated compounds in the presence of chloride or bromide and hydrogen peroxide. The bromination reaction proceeds more efficiently than the chlorination reaction. Three major products are detected for chlorination of beta-estradiol, two of them are monohalogenated compounds while a third product is a dihalogenated compound at positions 2 and 4 of the aromatic ring A. Chlorinated compounds are not substrates for tyrosinase, suggesting that the halogenated form of estrogens is less susceptible to form o-quinones. Chlorinated estradiol is not a substrate of tyrosinase. Whereas E2 is completely consumed in the presence of tyrosinase, E2-derived chlorinated compounds are not transformed. 2,4-Dichloroestradiol is 90fold less estrogenic compared to beta-estradiol); Leptoxyphium fumago [Undiano 2021]
- physiological function (chloroperoxidase (CPO), secreted by the marine fungus Caldariomyces fumago, is a versatile enzyme with the capacity to catalyze the incorporation of halogen atoms into organic molecules in the presence of peroxides such as H2O2. Production of polyhalogenated carbazoles (PHCs) from halogenation of carbazole in the presence of bromide and/or chloride under the catalysis of chloroperoxidase (CPO) isolated from the marine fungus Caldariomyces fumago. CPO-catalyzed halogenation of carbazole may play an important role in the natural formation of PHCs. PHCs exhibit dioxin-like toxicity and are persistent and bioaccumulative. PHCs induce cytochrome P450 enzymes and certain other enzyme activities. The chlorinated and brominated carbazoles produced in the reactions with Cl- and Br- in vitro are also found in aquatic environments, overview); Leptoxyphium fumago [Chen 2018]
- physiological function (containing both a P450-like proximal pocket and a peroxidase-like distal pocket, enzyme chloroperoxidase (CPO) is a versatile heme-containing enzyme that possesses the catalytic capacities of both peroxidase and P450 enzyme families. CPO has multiple catalytic functions, attributable to four CPO-mediated processes, including bromination, radical coupling, intramolecular cyclization and debromination. Phenol is readily transformed into a variety of brominated organic compounds (BOCs) via the CPO-mediated oxidative process. Higher bromide concentrations and lower pH conditions both facilitate the formation of brominated products. While a higher bromination capacity is observed in pH 3.0 solutions, CPO-mediated radical couplings are more favorable at pH 5.0 and pH 6.0. Although CPO might catalyze chlorination when chloride and bromide coexisted in the solution, BOCs are the dominant products of CPO-mediated phenol oxidation. Bromination (EC 1.11.1.18) is preferable to chlorination (EC 1.11.1.10) in the CPO-mediated reaction in the presence of both bromide and chloride. Proposed pathways for the chloroperoxidase-catalyzed oxidation of phenol in the presence of bromide, overview); Leptoxyphium fumago [Wang 2019]
- physiological function (diatoms may play an important contribution to the control of H2O2 concentrations in natural seawater. Bromoperoxidase and chloroperoxidase enzymes catalyze the reaction between hydrogen peroxide and halides to generate highly reactive hypohalite intermediates able to dearylate APF. Haloperoxidases may play a role in algal-bacterial interactions); Fragilariopsis cylindrus, Porosira glacialis [Archer 2019]
- physiological function (the peroxide is the terminal oxidant for converting bromide into electrophilic bromine compounds); Ascophyllum nodosum [Radlow 2018]
- physiological function (vanadium-dependent bromoperoxidases catalyze reactions involving peroxides and bromide or iodide ions); Ascophyllum nodosum [McLauchlan 2018]

References:
[Brindley 1998] Brindley, A.A.; Dalby, A.R.; Isupov, M.N.; Littlechild, J.A. Preliminary X-ray analysis of a new crystal form of the vanadium-dependent bromoperoxidase from Corallina officinalis (1998), Acta Crystallogr. Sect. D, 54, 454-457.
[Hofrichter 2006] Hofrichter, M.; Ullrich, R. Heme-thiolate haloperoxidases: versatile biocatalysts with biotechnological and environmental significance (2006), Appl. Microbiol. Biotechnol., 71, 276-288.
[Sheffield 1992] Sheffield, D.J.; Mort, A.J.; Harry, T.; Smith, A.J.; Rogers, L.J. Bromoperoxidase of the macroalga Corallina officinalis (1992), Biochem. Soc. Trans., 20, 284S.
[Sheffield 1993] Sheffield, D.J.; Smith, A.J.; Harry, T.R.; Rogers, L.J. Thermostability of the vanadium bromoperoxidase from Corallina officinalis (1993), Biochem. Soc. Trans., 21, 445S.
[Arber 1989] Arber, J.M.; de Boer, E.; Garner, C.D.; Hasnain, S.S.; Wever, R. Vanadium K-edge X-ray absorption spectroscopy of bromoperoxidase from Ascophyllum nodosum (1989), Biochemistry, 28, 7968-7973.
[Soedjak 1990] Soedjak, H.S.; Butler, A. Characterization of vanadium bromoperoxidase from Macrocystis and Fucus: reactivity of vanadium bromoperoxidase toward acyl and alkyl peroxides and bromination of amines (1990), Biochemistry, 29, 7974-7981.
[Tromp 1990] Tromp, M.G.; Olafsson, G.; Krenn, B.E.; Wever, R. Some structural aspects of vanadium bromoperoxidase from Ascophyllum nodosum (1990), Biochim. Biophys. Acta, 1040, 192-198.
[Krenn 1988] Krenn, B.E.; Plat, H.; Wever, R. Purification and some characteristics of a non-haem bromoperoxidase from Streptomyces aureofaciens (1988), Biochim. Biophys. Acta, 952, 255-260.
[Butler 1998] Butler, A. Vanadium haloperoxidases (1998), Curr. Opin. Chem. Biol., 2, 279-285.
[Itoh 1988] Itoh, N.; Hasan, A.K.; Izumi, Y.; Yamada, H. Substrate specificity, regiospecificity and stereospecificity of halogenation reactions catalyzed by non-heme-type bromoperoxidase of Corallina pilulifera (1988), Eur. J. Biochem., 172, 477-484.
[Garcia-Rodriguez 2005] Garcia-Rodriguez, E.; Ohshiro, T.; Aibara, T.; Izumi, Y.; Littlechild, J. Enhancing effect of calcium and vanadium ions on thermal stability of bromoperoxidase from Corallina pilulifera (2005), J. Biol. Inorg. Chem., 10, 275-282.
[Zeiner 1988] Zeiner, R.; van Pee, K.H.; Lingens, F. Purification and partial characterization of multiple bromoperoxidases from Streptomyces griseus (1988), J. Gen. Microbiol., 134, 3141-3149.
[Knoch 1989] Knoch, M.; van Pee, K.H.; Vining, L.C.; Lingens, F. Purification, properties and immunological detection of a bromoperoxidase-catalase from Streptomyces venezuelae and from a chloramphenicol-nonproducing mutant (1989), J. Gen. Microbiol., 135, 2493-2502.
[Weng 1991] Weng, M.; Pfeifer, O.; Krauss, S.; Lingens, F.; van Pee, K.H. Purification, characterization and comparison of two non-haem bromoperoxidases from Streptomyces aureofaciens ATCC 10762 (1991), J. Gen. Microbiol., 137, 2539-2546.
[Pfeifer 1992] Pfeifer, O.; Pelletier, I.; Altenbuchner, J.; van Pee, K.H. Molecular cloning and sequencing of a non-haem bromoperoxidase gene from Streptomyces aureofaciens ATCC 10762 (1992), J. Gen. Microbiol., 138, 1123-1131.
[Hara 1998] Hara, I.; Sakurai, T. Isolation and characterization of vanadium bromoperoxidase from a marine macroalga, Ecklonia stolonifera (1998), J. Inorg. Biochem., 72, 23-28.
[Rehder 2000] Rehder, D.; Schulzke, C.; Dau, H.; Meinke, C.; Hanss, J.; Epple, M. Water and bromide in the active center of vanadate-dependent haloperoxidases (2000), J. Inorg. Biochem., 80, 115-121.
[Carter 2002] Carter, J.N.; Beatty, K.E.; Simpson, M.T.; Butler, A. Reactivity of recombinant and mutant vanadium bromoperoxidase from the red alga Corallina officinalis (2002), J. Inorg. Biochem., 91, 59-69.
[Pelletier 1994] Pelletier, I.; Pfeifer, O.; Altenbuchner, J.; van Pee, K.H. Cloning of a second non-haem bromoperoxidase gene from Streptomyces aureofaciens ATCC 10762: sequence analysis, expression in Streptomyces lividans and enzyme purification (1994), Microbiology, 140, 509-516.
[Ohshiro 2002] Ohshiro, T.; Hemrika, W.; Aibara, T.; Wever, R.; Izumi, Y. Expression of the vanadium-dependent bromoperoxidase gene from a marine macro-alga Corallina pilulifera in Saccharomyces cerevisiae and characterization of the recombinant enzyme (2002), Phytochemistry, 60, 595-601.
[Coupe 2007] Coupe, E.E.; Smyth, M.G.; Fosberry, A.P.; Hall, R.M.; Littlechild, J.A. The dodecameric vanadium-dependent haloperoxidase from the marine algae Corallina officinalis: Cloning, expression, and refolding of the recombinant enzyme (2007), Protein Expr. Purif., 52, 265-272.
[Kamenarska 2007] Kamenarska, Z.; Taniguchi, T.; Ohsawa, N.; Hiraoka, M.; Itoh, N. A vanadium-dependent bromoperoxidase in the marine red alga Kappaphycus alvarezii (Doty) Doty displays clear substrate specificity (2007), Phytochemistry, 68, 1358-1366.
[Hartung 2008] Hartung, J.; Bruecher, O.; Hach, D.; Schulz, H.; Vilter, H.; Ruick, G. Bromoperoxidase activity and vanadium level of the brown alga Ascophyllum nodosum (2008), Phytochemistry, 69, 2826-2830.
[Hartung 2009] Hartung, J.; Dumont, Y.; Greb, M.; Hach, D.; Koehler, F.; Schulz, H.; Casny, M.; Rehder, D.; Vilter, H. On the reactivity of bromoperoxidase I (Ascophyllum nodosum) in buffered organic media: Formation of carbon bromine bonds (2009), Pure Appl. Chem., 81, 1251-1264.
[Zhang 2011] Zhang, B.; Cao, X.; Cheng, X.; Wu, P.; Xiao, T.; Zhang, W. Efficient purification with high recovery of vanadium bromoperoxidase from Corallina officinalis (2011), Biotechnol. Lett., 33, 545-548.
[Baharum 2013] Baharum, H.; Chu, W.C.; Teo, S.S.; Ng, K.Y.; Rahim, R.A.; Ho, C.L. Molecular cloning, homology modeling and site-directed mutagenesis of vanadium-dependent bromoperoxidase (GcVBPO1) from Gracilaria changii (Rhodophyta) (2013), Phytochemistry, 92, 49-59.
[Wischang 2012] Wischang, D.; Hartung, J. Bromination of phenols in bromoperoxidase-catalyzed oxidations (2012), Tetrahedron, 68, 9456-9463.
[Weyand 1996] Weyand, M.; Hecht, H.J.; Vilter, H.; Schomburg, D. Crystallization and preliminary X-ray analysis of a vanadium-dependent peroxidase from Ascophyllum nodosum (1996), Acta Crystallogr. Sect. D, 52, 864-865.
[Weyand 1999] Weyand, M.; Hecht, H.; Kiess, M.; Liaud, M.; Vilter, H.; Schomburg, D. X-ray structure determination of a vanadium-dependent haloperoxidase from Ascophyllum nodosum at 2.0 A resolution (1999), J. Mol. Biol., 293, 595-611.
[Kaneko 2014] Kaneko, K.; Washio, K.; Umezawa, T.; Matsuda, F.; Morikawa, M.; Okino, T. cDNA cloning and characterization of vanadium-dependent bromoperoxidases from the red alga Laurencia nipponica (2014), Biosci. Biotechnol. Biochem., 78, 1310-1319 .
[Matsuda 2015] Matsuda, R.; Ozgur, R.; Higashi, Y.; Takechi, K.; Takano, H.; Takio, S. Preferential expression of a bromoperoxidase in sporophytes of a red alga, Pyropia yezoensis (2015), Mar. Biotechnol., 17, 199-210 .
[Ranjan 2016] Ranjan, B.; Satyanarayana, T. Recombinant HAP phytase of the thermophilic mold Sporotrichum thermophile expression of the codon-optimized phytase gene in Pichia pastoris and applications (2016), Mol. Biotechnol., 58, 137-147 .
[Radlow 2018] Radlow, M.; Czjzek, M.; Jeudy, A.; Dabin, J.; Delage, L.; Leblanc, C.; Hartung, J. X-ray diffraction and density functional theory provide insight into vanadate binding to homohexameric bromoperoxidase II and the mechanism of bromide oxidation (2018), ACS Chem. Biol., 13, 1243-1259 .
[China 2019] China, H.; Ogino, H. A useful propionate cofactor enhancing activity for organic solvent-tolerant recombinant metal-free bromoperoxidase (perhydrolase) from Streptomyces aureofaciens (2019), Biochem. Biophys. Res. Commun., 516, 327-332 .
[Debnath 2018] Debnath, M.; Dolai, M.; Pal, K.; Bhunya, S.; Paul, A.; Lee, H.M.; Ali, M. Mono- and dinuclear oxidovanadium(V) complexes of an amine-bis(phenolate) ligand with bromoperoxidase activities synthesis, characterization, catalytic, kinetic and computational studies (2018), Dalton Trans., 47, 2799 .
[Wang 2019] Wang, K.; Huang, X.; Lin, K. Multiple catalytic roles of chloroperoxidase in the transformation of phenol products and pathways (2019), Ecotoxicol. Environ. Saf., 179, 96-103 .
[Chen 2018] Chen, Y.; Lin, K.; Chen, D.; Wang, K.; Zhou, W.; Wu, Y.; Huang, X. Formation of environmentally relevant polyhalogenated carbazoles from chloroperoxidase-catalyzed halogenation of carbazole (2018), Environ. Pollut., 232, 264-273 .
[Archer 2019] Archer, S.; Posman, K.; DeStefano, J.; Harrison, A.; Ladina, A.; Cheff, E.; Witt, D. Fluorescent detection of bromoperoxidase activity in microalgae and planktonic microbial communities using aminophenyl fluorescein (2019), Front. Mar. Sci., 6, 68 .
[McLauchlan 2018] McLauchlan, C.C.; Murakami, H.A.; Wallace, C.A.; Crans, D.C. Coordination environment changes of the vanadium in vanadium-dependent haloperoxidase enzymes (2018), J. Inorg. Biochem., 186, 267-279 .
[Undiano 2021] Undiano, E.; Roman, R.; Miranda-Molina, A.; Ayala, M. Halogenation of estrogens catalysed by a fungal chloroperoxidase (2021), Nat. Prod. Res., FEHLT, 0000 .
[Biswal 2019] Biswal, D.; Pramanik, N.; Drew, M.; Jangra, N.; Maurya, M.; Kundu, M.; Sil, P.; Chakrabarti, S. Synthesis, crystal structure, DFT calculations, protein interaction, anticancer potential and bromoperoxidase mimicking activity of oxidoalkoxidovanadium(V) complexes (2019), New J. Chem., 43, 17783-17800 .